MNXR173123: 6-phospho-beta-D-glucosyl-(1->4)-D-glucose 6-phosphoglucohydrolase

Reaction: beta-D-glucose 6-phosphate + beta-D-glucose + 2 H(+) = 6-phospho-beta-D-glucosyl-(1->4)-beta-D-glucose + H2O
Mass and charge balanced.
Compounds:
- beta-D-glucose 6-phosphate (MNXM1105856; chebi:58247), C6H11O9P, charge -2, SMILES O=P([O-])([O-])OC[C@H]1O[C@@H](O)[C@H](O)[C@@H](O)[C@@H]1O
- beta-D-glucose (MNXM1364060; chebi:15903), C6H12O6, charge 0, SMILES OC[C@H]1O[C@@H](O)[C@H](O)[C@@H](O)[C@@H]1O
- H(+) (MNXM1; mnx:PROTON), H, charge 1, SMILES [H+]
- 6-phospho-beta-D-glucosyl-(1->4)-beta-D-glucose (MNXM1107797; chebi:2233), C12H23O14P, charge 0, SMILES O=P(O)(O)OC[C@H]1O[C@@H](O[C@H]2[C@H](O)[C@@H](O)[C@H](O)O[C@@H]2CO)[C@H](O)[C@@H](O)[C@@H]1O
- H2O (WATER; mnx:WATER), H2O, charge 0, SMILES [H]O[H]
EC numbers: 3.2.1.86 (6-phospho-beta-glucosidase)

The same reaction in each source database:
- ModelSEED rxn15078 (6-phospho-beta-D-glucosyl-(1->4)-D-glucose 6-phosphoglucohydrolase; 6-phospho-beta-D-glucosyl-(1,4)-D-glucose glucohydrolase; 6-phospho-beta-D-glucosyl-(1->4)-D-glucose glucohydrolase; 6-phospho-beta-glucosidase; R00839; phospho-beta-glucosidase; phospho-beta-glucosidase A; phosphocellobiase): H2O + cellobiose 6-phoshate = beta-D-Glucose + beta-D-Glucose 6-phosphate
